A drug group

Class:
* Hormonal agent

The drug group described above: Thyroid preparation
KEGG drug group DG01953

Members:
* Thyroid hormone replenisher
* D07214  Tiratricol (USAN/INN)
* DG00510  Levothyroxine
* D08125  Levothyroxine (BAN)
* D01010  Levothyroxine sodium (USP); Levothyroxine sodium hydrate (JP19)  <JP/US>
* D11113  Levothyroxine sodium (INN)  <US>
* DG01372  Liothyronine
* D08128  Liothyronine (INN)
* D01011  Liothyronine sodium (JP19/USP)  <JP/US>
* D08129  Liothyronine hydrochloride
* DG01993  Thyroid
* D06482  Thyroid (USP)
* D01012  Dried thyroid (JP19)
* D11602  Resmetirom (USAN/INN)  <US>
* D00361  Liotrix (USP)
* D09381  Sobetirome (USAN)
* D13273  Elunetirom (USAN/INN)
